Left side:
- 2 x (2E)-geranyl diphosphate [geranyl diphosphate(3−)]: CHEBI:58057; formula C10H17O7P2, charge -3; SMILES CC(C)=CCC/C(C)=C/COP(=O)([O-])OP(=O)([O-])[O-]
- H2O [water]: CHEBI:15377; formula H2O, charge 0; SMILES O
Right side:
- 4,16-didehydroxyvinigrol: CHEBI:234556; formula C20H34O, charge 0; SMILES CC1=C[C@H]2[C@@H](C(C)C)CC[C@@H](C)[C@@H]3CC[C@@H](C)[C@@]2(O)[C@@H]3C1
- 2 x diphosphate [diphosphate(3−)]: CHEBI:33019; formula HO7P2, charge -3; SMILES O=P([O-])([O-])OP(=O)([O-])O
Reaction SMILES (left to right): CC(C)=CCC/C(C)=C/COP(=O)([O-])OP(=O)([O-])[O-].CC(C)=CCC/C(C)=C/COP(=O)([O-])OP(=O)([O-])[O-].[H]O[H]>>[H][C@@]12CC(C)=C[C@@]3([H])[C@@H](C(C)C)CC[C@@H](C)[C@]1([H])CC[C@@H](C)[C@@]23O.O=P([O-])([O-])OP(=O)([O-])O.O=P([O-])([O-])OP(=O)([O-])O
Status: approved, chemically balanced.

Enzymes curated in Swiss-Prot (1 proteins, 1 organisms):
- Virgaria nigra (Botrytis nigra): Diterpene cyclase vniA (P9WEF0; physiological direction left-to-right; experimental; PMID:39489701)

Literature: PMID:39489701

These participants make up RHEA:85767: 2 (2E)-geranyl diphosphate + H2O = 4,16-didehydroxyvinigrol + 2 diphosphate
